acyl phosphatidylglycerol hexadecanoyl (cpd15405) in ModelSEED biochemistry

formula C54H104O11P, charge -1, mass 959.0

BiGG apg160

Formed in:
- 2-Acyl-sn-glycero-3-phosphoethanolamine (n-C16:0) + Phosphatidylglycerol dihexadecanoyl <=> Glycerophosphoethanolamine + acyl phosphatidylglycerol hexadecanoyl (rxn08827)
- 2-Acyl-sn-glycero-3-phosphoglycerol hexadecanoyl + Phosphatidylglycerol dihexadecanoyl <=> Glycerophosphoglycerol + acyl phosphatidylglycerol hexadecanoyl (rxn08834)